Protein Adduct Formation
Key event 1509, AOP-Wiki

Level of organisation: Molecular
Organ: brain
Upstream events: Lipid Peroxidation
Downstream events: Unfolded Protein Response

Part of:
- CYP2E1 activation and formation of protein adducts leading to neurodegeneration (AOP 260, as molecular initiating event)

How it works:
Reactive chemicals or metabolites can interact with proteins present in any cell type which occur at the molecular level. The electrophilic chemicals react with the nucleophilic parts of proteins, forming a covalent bond. When proteins are in their original shape they can function properly, when this is not the case the protein loses its function. These are unspecific proteins which are altered in shape due to the covalent binding of chemicals.

How it is measured or detected:
The determination of protein adducts can be done, but since some chemicals induce protein adducts at low abundance it is hard to measure. A new technique is developed to overcome the problem of the low abundance. A drug is labelled with a biotin affinity tag, which than can react with proteins and bind covalently. After incubation with several proteins the drugs attached to the proteins are separated from the rest of the free proteins with the use of the tag. Next the proteins which are altered by the drug can be identified with proteomics. A LC/MS/MS technique is used. A problem which can occur, is that the use of a tag can influence the binding profile of the drug. Another possibility is the use of 2D gel-electrophoresis and tandem mass spectrometry based proteomics. Proteins are purified from cells after incubation with a drug. With 2D gel-electrophoresis the proteins are separated, afterwards the spots of interest are identified with tandem mass spectrometry.

References:
LoPachin, R. M. & DeCaprio, A. P. Protein adduct formation as a molecular mechanism in neurotoxicity. Toxicological Sciences 86, 214–225 (2005)
Gan, J., Zhang, H. & Humphreys, W. G. Drug-Protein Adducts: Chemistry, Mechanisms of Toxicity, and Methods of Characterization. Chemical Research in Toxicology 29, 2040–2057 (2016)